Organism: Homo sapiens

Ligands in cell-cell communication lists:
- PDCD1LG2 (Programmed cell death 1 ligand 2): listed by CellTalkDB, LIANA consensus, LRdb; PMID 15207811

Receptor: PDCD2
Protein name: uS5 assembly chaperone PDCD2